Text mining of the figure suggests these Homo sapiens genes: RXRA, PPARA, AN, PAM

Caption: Bioinformatics analysis of direct ERRα target genes in mouse liver. Word clouds representing significantly overrepresented GO cellular component terms (top, green), KEGG pathways (right, blue) and the top 50 canonical pathways from Ingenuity Pathway Analysis (IPA) (left, purple) from the list of ERRα target genes with DNA binding events observed within ±10 kb of their transcription start sites as identified by ChIP-seq analysis (). The size of the significant terms is reflective of their associated p-values whereby the most significant terms having lower p-values are displayed in larger font size.
Paper: ERRα as a Bridge Between Transcription and Function: Role in Liver Metabolism and Disease. Hui Xia, et al. Front Endocrinol (Lausanne). 2019;10:206. PMC6459935, F1
Pathway figure: Bioinformatics analysis of direct ERRA target genes in mouse liver
